Organism: Homo sapiens (Human)

Member: Beta-1,4 N-acetylgalactosaminyltransferase 1, gene B4GALNT1, UniProt Q00973, EC 2.4.1.92
  a ganglioside GM3 (d18:1(4E)) + UDP-N-acetyl-alpha-D-galactosamine => a ganglioside GM2 (d18:1(4E)) + UDP + H(+) [RHEA:12588] PMID:1601877, PMID:7890749
  a ganglioside GM3 + UDP-N-acetyl-alpha-D-galactosamine => a ganglioside GM2 + UDP + H(+) [RHEA:43268] PMID:7487055, PMID:7890749
  a ganglioside GD3 + UDP-N-acetyl-alpha-D-galactosamine => a ganglioside GD2 + UDP + H(+) [RHEA:43272] PMID:7487055, PMID:7890749
  a ganglioside GD3 (d18:1(4E)) + UDP-N-acetyl-alpha-D-galactosamine => a ganglioside GD2 (d18:1(4E)) + UDP + H(+) [RHEA:41816] PMID:7890749
  a beta-D-Gal-(1->4)-beta-D-Glc-(1<->1)-Cer(d18:1(4E)) + UDP-N-acetyl-alpha-D-galactosamine => a ganglioside GA2 (d18:1(4E)) + UDP + H(+) [RHEA:47564] PMID:7890749
  a ganglioside GD1a + UDP-N-acetyl-alpha-D-galactosamine => a ganglioside GalNAc-GD1a + UDP + H(+) [RHEA:43276]
  a ganglioside GT3 (d18:1(4E)) + UDP-N-acetyl-alpha-D-galactosamine => a ganglioside GT2 (d18:1(4E)) + UDP + H(+) [RHEA:47580]
  a beta-D-galactosyl-(1->4)-beta-D-glucosyl-(1<->1)-ceramide + UDP-N-acetyl-alpha-D-galactosamine => a ganglioside GA2 + UDP + H(+) [RHEA:62516] PMID:7890749
  a neolactoside IV(3)-alpha-NeuGc-nLc4Cer + UDP-N-acetyl-alpha-D-galactosamine => a neolactoside IV(4)-beta-GalNAc-IV(3)-alpha-NeuGc-nLc4Cer + UDP + H(+) [RHEA:43300]
  Location: Golgi apparatus membrane; Single-pass type II membrane protein
  Evidence for the pathway: experimental (PMID:1601877, PMID:7487055, PMID:7890749)
Member: Beta-1,4-galactosyltransferase 5, gene B4GALT5, UniProt O43286, EC 2.4.1.-, 2.4.1.274
  a beta-D-glucosyl-(1<->1')-N-acylsphing-4-enine + UDP-alpha-D-galactose => a beta-D-Gal-(1->4)-beta-D-Glc-(1<->1)-Cer(d18:1(4E)) + UDP + H(+) [RHEA:31495] PMID:24498430
  Cofactors: Mn(2+)
  Location: Golgi apparatus, Golgi stack membrane; Single-pass type II membrane protein. Golgi apparatus
Member: Beta-1,4-galactosyltransferase 6, gene B4GALT6, UniProt Q9UBX8, EC 2.4.1.-, 2.4.1.274
  a beta-D-glucosyl-(1<->1')-N-acylsphing-4-enine + UDP-alpha-D-galactose => a beta-D-Gal-(1->4)-beta-D-Glc-(1<->1)-Cer(d18:1(4E)) + UDP + H(+) [RHEA:31495] PMID:1551920, PMID:24498430, PMID:3099851
  Cofactors: Mn(2+), Mg(2+)
  Regulation: Inhibited by EDTA.
  Location: Golgi apparatus, Golgi stack membrane; Single-pass type II membrane protein
Member: Lysosomal acid glucosylceramidase, gene GBA1, UniProt P04062, EC 3.2.1.45, 2.4.1.-, 3.2.1.-, 3.2.1.46
  a beta-D-glucosyl-(1<->1')-N-acylsphing-4-enine + H2O => an N-acylsphing-4-enine + D-glucose [RHEA:13269] PMID:15916907, PMID:16293621, PMID:24211208, PMID:32144204, PMID:9201993
  a beta-D-galactosyl-(1<->1')-N-acylsphing-4-enine + H2O => D-galactose + an N-acylsphing-4-enine [RHEA:14297] PMID:32144204
  cholesteryl 3-beta-D-glucoside + H2O => cholesterol + D-glucose [RHEA:11956] PMID:24211208, PMID:33361282, PMID:39395789
  a beta-D-glucosyl-(1<->1')-N-acylsphing-4-enine + cholesterol <=> cholesteryl 3-beta-D-glucoside + an N-acylsphing-4-enine [RHEA:58264] PMID:24211208, PMID:26724485, PMID:32144204
  beta-D-glucosyl-N-(9Z-octadecenoyl)-sphing-4E-enine + cholesterol <=> N-(9Z-octadecenoyl)-sphing-4-enine + cholesteryl 3-beta-D-glucoside [RHEA:58324] PMID:24211208, PMID:32144204
  beta-D-glucosyl-(1<->1')-N-hexadecanoylsphing-4-enine + cholesterol <=> cholesteryl 3-beta-D-glucoside + N-hexadecanoylsphing-4-enine [RHEA:58316] PMID:24211208
  beta-D-glucosyl-N-octanoylsphing-4E-enine + cholesterol <=> N-octanoylsphing-4-enine + cholesteryl 3-beta-D-glucoside [RHEA:70303] PMID:24211208
  beta-D-glucosyl-N-dodecanoylsphing-4-enine + cholesterol <=> N-dodecanoylsphing-4-enine + cholesteryl 3-beta-D-glucoside [RHEA:70307] PMID:24211208
  beta-D-glucosyl-(1<->1)-N-octadecanoylsphing-4-enine + cholesterol <=> cholesteryl 3-beta-D-glucoside + N-octadecanoylsphing-4-enine [RHEA:70311] PMID:24211208
  beta-D-glucosyl-(1<->1')-N-(15Z-tetracosenoyl)-sphing-4-enine + cholesterol <=> N-(15Z-tetracosenoyl)-sphing-4-enine + cholesteryl 3-beta-D-glucoside [RHEA:70315] PMID:24211208
  a beta-D-galactosyl-(1<->1')-N-acylsphing-4-enine + cholesterol <=> cholesteryl 3-beta-D-galactoside + an N-acylsphing-4-enine [RHEA:70235] PMID:32144204
  1-(beta-D-galactosyl)-N-dodecanoylsphing-4-enine + cholesterol <=> cholesteryl 3-beta-D-galactoside + N-dodecanoylsphing-4-enine [RHEA:70255] PMID:32144204
  a beta-D-xylosyl-(1<->1')-N-acylsphing-4-enine + cholesterol => cholesteryl 3-beta-D-xyloside + an N-acylsphing-4-enine [RHEA:70239] PMID:33361282
  beta-D-xylosyl-(1<->1')-N-(9Z-octadecenoyl)-sphing-4-enine + cholesterol => cholesteryl 3-beta-D-xyloside + N-(9Z-octadecenoyl)-sphing-4-enine [RHEA:70251] PMID:33361282
  stigmasteryl 3-beta-D-glucoside + H2O => stigmasterol + D-glucose [RHEA:62028] PMID:39395789
  Regulation: Synergistically activated by saposin-A and saposin-C, two saposin peptides produced by proteolytic processing of prosaposin/PSAP (PubMed:9201993). Saposin-C activates GBA1 through its recruitment to membranes (PubMed:10781797, PubMed:9201993). The membrane structure and composition in anionic phospholipids are also important for the activation (PubMed:10781797, PubMed:9201993). Activated by PKC in the salvage pathway of ceramide formation (PubMed:19279011). Inhibited by conduritol B epoxide/CBE (PubMed:24211208, PubMed:26724485).
  Location: Lysosome membrane; Peripheral membrane protein; Lumenal side
  Function: Glucosylceramidase that catalyzes, within the lysosomal compartment, the hydrolysis of glucosylceramides/GlcCers (such as beta-D-glucosyl-(1<->1')-N-acylsphing-4-enine) into free ceramides (such as N-acylsphing-4-enine) and glucose (PubMed:15916907, PubMed:24211208, PubMed:32144204, PubMed:39395789, PubMed:9201993). Plays a central role in the degradation of complex lipids and the turnover of cellular membranes (PubMed:27378698). Through the production of ceramides, participates in the PKC-activated salvage pathway of ceramide formation (PubMed:19279011). Catalyzes the glucosylation of cholesterol, through a transglucosylation reaction where glucose is transferred from GlcCer to cholesterol (PubMed:24211208, PubMed:26724485, PubMed:32144204). GlcCer containing mono-unsaturated fatty acids (such as beta-D-glucosyl-N-(9Z-octadecenoyl)-sphing-4-enine) are preferred as glucose donors for cholesterol glucosylation when compared with GlcCer containing same chain length of saturated fatty acids (such as beta-D-glucosyl-N-octadecanoyl-sphing-4-enine) (PubMed:24211208). Under specific conditions, may alternatively catalyze the reverse reaction, transferring glucose from cholesteryl 3-beta-D-glucoside to ceramide (Probable) (PubMed:26724485). Can also hydrolyze cholesteryl 3-beta-D-glucoside producing glucose and cholesterol (PubMed:24211208, PubMed:26724485, PubMed:39395789). Catalyzes the hydrolysis of galactosylceramides/GalCers (such as beta-D-galactosyl-(1<->1')-N-acylsphing-4-enine), as well as the transfer of galactose between GalCers and cholesterol in vitro, but with lower activity than with GlcCers (PubMed:32144204). Contrary to GlcCer and GalCer, xylosylceramide/XylCer (such as beta-D-xyosyl-(1<->1')-N-acylsphing-4-enine) is not a good substrate for hydrolysis, however it is a good xylose donor for transxylosylation activity to form cholesteryl 3-beta-D-xyloside (PubMed:33361282). Can also metabolize plant glycosyl phytosterols such as glucosylstigmasterol (PubMed:39395789).
  Evidence for the pathway: experimental (PMID:16293621, PMID:24211208, PMID:26724485, PMID:9201993)
Member: Sphingomyelin synthase-related protein 1, gene SAMD8, UniProt Q96LT4, EC 2.7.8.-, 3.1.4.62
  a 1,2-diacyl-sn-glycero-3-phosphoethanolamine + H2O => phosphoethanolamine + a 1,2-diacyl-sn-glycerol + H(+) [RHEA:78951] PMID:33621517, PMID:34332077, PMID:38388831
  an N-acylsphing-4-enine + a 1,2-diacyl-sn-glycero-3-phosphoethanolamine => an N-acylsphing-4-enine 1-phosphoethanolamine + a 1,2-diacyl-sn-glycerol [RHEA:36079] PMID:38388831
  an N-acylsphinganine + a 1,2-diacyl-sn-glycero-3-phosphoethanolamine => an N-acylsphinganine-1-phosphoethanolamine + a 1,2-diacyl-sn-glycerol [RHEA:42136] PMID:19506037
  an N-acyl-(4R)-4-hydroxysphinganine + a 1,2-diacyl-sn-glycero-3-phosphoethanolamine => an N-acyl-(4R)-4-hydroxysphinganine-1-phosphoethanolamine + a 1,2-diacyl-sn-glycerol [RHEA:42148] PMID:19506037
  N-hexadecanoylsphinganine + a 1,2-diacyl-sn-glycero-3-phosphoethanolamine => N-hexadecanoyl-sphinganine-1-phosphoethanolamine + a 1,2-diacyl-sn-glycerol [RHEA:42128] PMID:19506037
  N-hexadecanoyl-(4R)-hydroxysphinganine + a 1,2-diacyl-sn-glycero-3-phosphoethanolamine => N-hexadecanoyl-(4R)-hydroxysphinganine-1-phosphoethanolamine + a 1,2-diacyl-sn-glycerol [RHEA:42144] PMID:19506037
  Location: Endoplasmic reticulum membrane; Multi-pass membrane protein
  Function: Has phospholipase C (PLC) activity (PubMed:33621517, PubMed:34332077, PubMed:38388831). Shows specificity for phosphatidylethanolamine (1,2-diacyl-sn-glycero-3-phosphoethanolamine, PE), hydrolyzing PE to produce phosphoethanolamine and diacylglycerol (1,2-diacyl-sn-glycerol, DAG) (PubMed:34332077). This reaction might act as a regulatory switch to activate serine palmitoyltransferase (SPT) and promote sphingolipid metabolism (By similarity). Can also function as a ceramide phosphoethanolamine (N-acylsphingoid 1-phosphoethanolamine, CPE) synthase when intracellular ceramide levels are elevated (PubMed:19506037, PubMed:38388831). Binds the headgroup from PE, which is smaller and more hydrophilic than the phosphocholine headgroup transferred in the canonical sphingomyelin synthesis (SMS) reaction by SMS1 or SMS2, and transfers it on to the primary hydroxyl of a ceramide in the lumen of the endoplasmic reticulum (PubMed:19506037, PubMed:38388831). Plays a role as a ceramide sensor, helping to regulate ceramide homeostasis in the endoplasmic reticulum, which is critical for maintaining the integrity of the early secretory pathway (PubMed:19506037).
  Evidence for the pathway: curator inference (PMID:19506037)
Member: Phosphatidylcholine:ceramide cholinephosphotransferase 1, gene SGMS1, UniProt Q86VZ5, EC 2.7.8.27, 2.7.8.48, 3.1.4.3, 3.1.4.62
  an N-acylsphing-4-enine + a 1,2-diacyl-sn-glycero-3-phosphocholine <=> a sphingomyelin + a 1,2-diacyl-sn-glycerol [RHEA:18765] PMID:14685263, PMID:14976195, PMID:17449912, PMID:17982138, PMID:18370930, PMID:30242129, PMID:37715942
  an N-acylsphinganine + a 1,2-diacyl-sn-glycero-3-phosphocholine <=> an N-acylsphinganine-1-phosphocholine + a 1,2-diacyl-sn-glycerol [RHEA:44620] PMID:19454763, PMID:14685263
  an N-acyl-(4R)-4-hydroxysphinganine + a 1,2-diacyl-sn-glycero-3-phosphocholine <=> an N-acyl-(4R)-4-hydroxysphinganine-phosphocholine + a 1,2-diacyl-sn-glycerol [RHEA:42152] PMID:19454763, PMID:14685263
  1-(9Z-octadecenoyl)-2-acyl-sn-3-glycerol + a sphingomyelin <=> a 1-(9Z-octadecenoyl)-2-acyl-sn-glycero-3-phosphocholine + an N-acylsphing-4-enine [RHEA:43320] PMID:14685263
  N-hexadecanoylsphinganine + a 1,2-diacyl-sn-glycero-3-phosphocholine <=> N-hexadecanoyl-sphinganine-1-phosphocholine + a 1,2-diacyl-sn-glycerol [RHEA:41796] PMID:19454763, PMID:14685263
  N-hexadecanoyl-(4R)-hydroxysphinganine + a 1,2-diacyl-sn-glycero-3-phosphocholine <=> N-hexadecanoyl-(4R)-hydroxysphinganine-phosphocholine + a 1,2-diacyl-sn-glycerol [RHEA:42140] PMID:19454763, PMID:14685263
  a 1,2-diacyl-sn-glycero-3-phosphocholine + H2O => phosphocholine + a 1,2-diacyl-sn-glycerol + H(+) [RHEA:10604] PMID:37715942
  a 1,2-diacyl-sn-glycero-3-phosphoethanolamine + H2O => phosphoethanolamine + a 1,2-diacyl-sn-glycerol + H(+) [RHEA:78951] PMID:37715942
  an N-acylsphing-4-enine + a 1,2-diacyl-sn-glycero-3-phosphoethanolamine => an N-acylsphing-4-enine 1-phosphoethanolamine + a 1,2-diacyl-sn-glycerol [RHEA:36079] PMID:37715942
  1,2-diacyl-glycero-3-phosphocholine + an N-acylsphing-4-enine => a sphingomyelin + a 1,2-diacylglycerol [RHEA:41460] PMID:37715942
  1-hexadecanoyl-2-(9Z-octadecenoyl)-sn-glycero-3-phosphocholine + H2O => 1-hexadecanoyl-2-(9Z-octadecenoyl)-sn-glycerol + phosphocholine + H(+) [RHEA:78939] PMID:37715942
  1,2-di-(9Z-octadecenoyl)-sn-glycero-3-phosphocholine + H2O => 1,2-di-(9Z-octadecenoyl)-sn-glycerol + phosphocholine + H(+) [RHEA:78947] PMID:37715942
  1-hexadecanoyl-2-(9Z-octadecenoyl)-sn-glycero-3-phosphoethanolamine + H2O => 1-hexadecanoyl-2-(9Z-octadecenoyl)-sn-glycerol + phosphoethanolamine + H(+) [RHEA:86395] PMID:37715942
  Regulation: Sphingomyelin synthase and ceramide phosphoethanolamine synthase activities are inhibited by tricyclodecan-9-yl-xanthogenate (D609) and Zn(2+) (PubMed:14685263, PubMed:37715942). Phosphatidylcholine phospholipase C activity is inhibited by Zn(2+) and Mn(2+) (PubMed:37715942).
  Location: Golgi apparatus membrane; Multi-pass membrane protein
  Evidence for the pathway: experimental (PMID:17982138)
Member: Phosphatidylcholine:ceramide cholinephosphotransferase 2, gene SGMS2, UniProt Q8NHU3, EC 2.7.8.27, 2.7.8.48, 3.1.4.3, 3.1.4.62
  an N-acylsphing-4-enine + a 1,2-diacyl-sn-glycero-3-phosphocholine <=> a sphingomyelin + a 1,2-diacyl-sn-glycerol [RHEA:18765] PMID:14685263, PMID:17449912, PMID:17982138, PMID:18370930, PMID:38388831, PMID:39510177
  an N-acylsphinganine + a 1,2-diacyl-sn-glycero-3-phosphocholine <=> an N-acylsphinganine-1-phosphocholine + a 1,2-diacyl-sn-glycerol [RHEA:44620] PMID:19454763, PMID:14685263
  an N-acyl-(4R)-4-hydroxysphinganine + a 1,2-diacyl-sn-glycero-3-phosphocholine <=> an N-acyl-(4R)-4-hydroxysphinganine-phosphocholine + a 1,2-diacyl-sn-glycerol [RHEA:42152] PMID:19454763, PMID:14685263
  an N-acylsphinganine + a 1,2-diacyl-sn-glycero-3-phosphoethanolamine => an N-acylsphinganine-1-phosphoethanolamine + a 1,2-diacyl-sn-glycerol [RHEA:42136] PMID:19454763, PMID:14685263
  an N-acyl-(4R)-4-hydroxysphinganine + a 1,2-diacyl-sn-glycero-3-phosphoethanolamine => an N-acyl-(4R)-4-hydroxysphinganine-1-phosphoethanolamine + a 1,2-diacyl-sn-glycerol [RHEA:42148] PMID:19454763, PMID:14685263
  1,2-dihexadecanoyl-sn-glycero-3-phosphocholine + an N-acylsphing-4-enine <=> 1,2-dihexadecanoyl-sn-glycerol + a sphingomyelin [RHEA:43324] PMID:14685263
  1-(9Z-octadecenoyl)-2-acyl-sn-3-glycerol + a sphingomyelin <=> a 1-(9Z-octadecenoyl)-2-acyl-sn-glycero-3-phosphocholine + an N-acylsphing-4-enine [RHEA:43320] PMID:14685263
  N-hexadecanoylsphinganine + a 1,2-diacyl-sn-glycero-3-phosphocholine <=> N-hexadecanoyl-sphinganine-1-phosphocholine + a 1,2-diacyl-sn-glycerol [RHEA:41796] PMID:19454763, PMID:14685263
  N-hexadecanoyl-(4R)-hydroxysphinganine + a 1,2-diacyl-sn-glycero-3-phosphocholine <=> N-hexadecanoyl-(4R)-hydroxysphinganine-phosphocholine + a 1,2-diacyl-sn-glycerol [RHEA:42140] PMID:19454763, PMID:14685263
  N-hexadecanoylsphinganine + a 1,2-diacyl-sn-glycero-3-phosphoethanolamine => N-hexadecanoyl-sphinganine-1-phosphoethanolamine + a 1,2-diacyl-sn-glycerol [RHEA:42128] PMID:19454763
  N-hexadecanoyl-(4R)-hydroxysphinganine + a 1,2-diacyl-sn-glycero-3-phosphoethanolamine => N-hexadecanoyl-(4R)-hydroxysphinganine-1-phosphoethanolamine + a 1,2-diacyl-sn-glycerol [RHEA:42144] PMID:19454763
  a 1,2-diacyl-sn-glycero-3-phosphoethanolamine + H2O => phosphoethanolamine + a 1,2-diacyl-sn-glycerol + H(+) [RHEA:78951] PMID:39510177
  a 1,2-diacyl-sn-glycero-3-phosphocholine + H2O => phosphocholine + a 1,2-diacyl-sn-glycerol + H(+) [RHEA:10604] PMID:39510177
  an N-acylsphing-4-enine + a 1,2-diacyl-sn-glycero-3-phosphoethanolamine => an N-acylsphing-4-enine 1-phosphoethanolamine + a 1,2-diacyl-sn-glycerol [RHEA:36079] PMID:39510177
  1,2-diacyl-glycero-3-phosphocholine + an N-acylsphing-4-enine => a sphingomyelin + a 1,2-diacylglycerol [RHEA:41460] PMID:39510177
  an N-acyl-sphingoid base + a 1,2-diacyl-sn-glycero-3-phosphocholine => an N-(acyl)-sphingosylphosphocholine + a 1,2-diacyl-sn-glycerol [RHEA:81451] PMID:39510177
  1,2-dihexadecanoyl-sn-glycero-3-phosphocholine + H2O => 1,2-dihexadecanoyl-sn-glycerol + phosphocholine + H(+) [RHEA:45304] PMID:39510177
  1-hexadecanoyl-2-(9Z-octadecenoyl)-sn-glycero-3-phosphocholine + H2O => 1-hexadecanoyl-2-(9Z-octadecenoyl)-sn-glycerol + phosphocholine + H(+) [RHEA:78939] PMID:39510177
  1,2-di-(9Z-octadecenoyl)-sn-glycero-3-phosphocholine + H2O => 1,2-di-(9Z-octadecenoyl)-sn-glycerol + phosphocholine + H(+) [RHEA:78947] PMID:39510177
  1-hexadecanoyl-2-(9Z-octadecenoyl)-sn-glycero-3-phosphoethanolamine + H2O => 1-hexadecanoyl-2-(9Z-octadecenoyl)-sn-glycerol + phosphoethanolamine + H(+) [RHEA:86395] PMID:39510177
  1,2-di-(9Z-octadecenoyl)-sn-glycero-3-phosphoethanolamine + H2O => phosphoethanolamine + 1,2-di-(9Z-octadecenoyl)-sn-glycerol + H(+) [RHEA:78955] PMID:39510177
  Regulation: Sphingomyelin synthase, ceramide phosphoethanolamine synthase, phosphatidylcholine phospholipase C, and phosphatidylethanolamine phospholipase C activities are inhibited by tricyclodecan-9-yl-xanthogenate (D609) and Zn(2+).
  Location: Cell membrane; Multi-pass membrane protein. Golgi apparatus membrane; Multi-pass membrane protein
  Function: Sphingomyelin synthase that primarily contributes to sphingomyelin synthesis and homeostasis at the plasma membrane. Catalyzes the reversible transfer of phosphocholine moiety in sphingomyelin biosynthesis: in the forward reaction transfers phosphocholine head group of phosphatidylcholine (PC) on to ceramide (CER) to form ceramide phosphocholine (sphingomyelin, SM) and diacylglycerol (DAG) as by-product, and in the reverse reaction transfers phosphocholine from SM to DAG to form PC and CER (PubMed:14685263, PubMed:17449912, PubMed:17982138, PubMed:18370930, PubMed:38388831, PubMed:39510177). The direction of the reaction appears to depend on the levels of CER and DAG in the plasma membrane (PubMed:14685263, PubMed:17449912, PubMed:17982138, PubMed:18370930). Does not use free phosphorylcholine or CDP-choline as donors (PubMed:14685263). Can also transfer phosphoethanolamine head group of phosphatidylethanolamine (PE) on to ceramide (CER) to form ceramide phosphoethanolamine (CPE) (PubMed:19454763, PubMed:39510177). Also hydrolyzes phosphatidylcholine and phosphatidylethanolamine to form diacylglycerol together with phosphocholine and phosphoethanolamine, respectively (PubMed:39510177). Regulates receptor-mediated signal transduction via mitogenic DAG and pro-apoptotic CER, as well as via SM, a structural component of membrane rafts that serve as platforms for signal transduction and protein sorting (PubMed:17449912, PubMed:17982138). To a lesser extent, plays a role in secretory transport via regulation of DAG pool at the Golgi apparatus and its downstream effects on PRKD1 (PubMed:18370930, PubMed:21980337). Required for normal bone matrix mineralization (PubMed:30779713).
  Evidence for the pathway: experimental (PMID:17982138)

Pathway: Sphingolipid metabolism in Homo sapiens (Human).
